AscG regulon
Erwinia amylovora ATCC 49946, RegPrecise 3

Biological process: Beta-glucosides utilization; Cellobiose utilization
Effector: Cellobiose-6-phosphate; Beta-glucoside-6-phosphate
Regulator family: LacI
Regulator locus tag: EAM_2929
Regulog: AscG - Enterobacteriales
Regulator type: Transcription factor
Regulation mode: repressor
Size: 6 genes in 2 operons
Method: comparative genomics reconstruction; positions are relative to the first gene's start codon

Regulated operons:
- ascG. Site: TTCTGCAACCGGTTTCATAT at -297 (score 6.1). Genes: ascG (EAM_2929): Transcriptional repressor of arbutine, salicine, cellibiose utilization, LacI family.
- bglE-bglF-bglG-bglA-bglA. Site: ATATGAAACCGGTTGCAGAA at -68 (score 6.6). Genes: bglE (EAM_2930): PTS system, beta-glucoside-specific IIB component (EC 2.7.1.69); bglF (EAM_2931): PTS system, beta-glucoside-specific IIC component (EC 2.7.1.69); bglG (EAM_2932): PTS system, beta-glucoside-specific IIA component (EC 2.7.1.69); bglA (EAM_2933): 6-phospho-beta-glucosidase (EC 3.2.1.86); bglA (EAM_2934): 6-phospho-beta-glucosidase (EC 3.2.1.86).
